EC 2.7.1.176: UDP-N-acetylglucosamine kinase

Reaction catalysed:
- UDP-N-acetyl-alpha-D-glucosamine + ATP = UDP-N-acetyl-alpha-D-glucosamine 3'-phosphate + ADP + H(+)
Other names: UNAG kinase
Comments:
- Toxic component of a toxin-antitoxin (TA) module.
- The phosphorylation of UDP-N-acetyl-alpha-D-glucosamine results in the inhibition of EC 2.5.1.7, which is then blocked.
- Phosphorylation is inhibited by cognate epsilon antitoxin.
- Formerly EC 2.7.1.n7.
Class: Transferases (EC 2.-.-.-) > Transferring phosphorus-containing groups (EC 2.7.-.-) > Phosphotransferases with an alcohol group as acceptor (EC 2.7.1.-)
Rhea reactions: UDP-N-acetyl-alpha-D-glucosamine + ATP = UDP-N-acetyl-alpha-D-glucosamine 3'-phosphate + ADP + H(+) (RHEA:32671)

Swiss-Prot proteins (5 in 5 organisms):
- Enterococcus faecalis (Streptococcus faecalis): P0A4M1
- Enterococcus hirae: Q93CM1
- Streptococcus agalactiae: P0A4M2
- Streptococcus pneumoniae serotype 4 (strain ATCC BAA-334 / TIGR4): pezT (Q97QZ1)
- Streptococcus pyogenes: Q54944
